CDK20 (cyclin-dependent kinase 20)
Signalling relations curated in SPIKE. Organism: Homo sapiens.

Member of: CDKs (family)